Pathway figure: Antiviral apoptotic pathway is mediated by IRF-3 and Bax
Paper: IRF-3 and Bax. Saurabh Chattopadhyay, et al. Cell Cycle. ;9(13):2479-2480. PMC3058407, F1
Text mining of the figure suggests these Homo sapiens genes: NOD2, TRAF3, TBK1, BAX, IRF3, AN, TLR4, TLR3, TRAF2, TRAF6
Text mining of the figure suggests these Mus musculus genes: Nod2, Traf3, Tbk1, Bax, Tlr4, Tlr3, Traf2, Traf6

Caption: Antiviral apoptotic pathway is mediated by IRF-3 and Bax. Many innate immune signaling pathways cause activation of IRF-3 as a transcription factor. Cytoplasmic dsRNA signals through RIG-I and IPS-1 to trigger both transcriptional and apoptotic antiviral pathways. For apoptosis, IRF-3 binds to Bax, activates it and translocates it to mitochondria, which cause cytochrome c release to the cytoplasm followed by caspase activation and apoptosis. Both pathways contribute to the antiviral state. Viruses employ many evasion strategies to block various steps of these pathways.
